Reactions and enzymes of one metabolic pathway
1. pyruvic acid = acetaldehyde + CO2
   enzyme: pyruvate decarboxylase (EC 4.1.1.1) [Arabidopsis thaliana PDC1, PDC2, PDC3, PDC4]; benzoylformate decarboxylase (EC 4.1.1.7); branched-chain-2-oxoacid decarboxylase (EC 4.1.1.72) [Saccharomyces cerevisiae S288C ARO10, PDC1, PDC5, PDC6, THI3]; indolepyruvate decarboxylase (EC 4.1.1.74) [Saccharomyces cerevisiae S288C ARO10, PDC1, PDC5, PDC6]; phosphonopyruvate decarboxylase (EC 4.1.1.82)
   note: TPP-dependent enzymatic reaction (see R00014+R00755); natural substrates
   ids: KEGG R00224; MetaCyc RXN-6161; SABIO-RK 596; BRENDA BS1601
2. pyruvate + acetaldehyde = acetoin + CO2
   enzyme: pyruvate decarboxylase (EC 4.1.1.1) [Arabidopsis thaliana PDC1, PDC2, PDC3, PDC4]; no enzyme assigned
   note: natural substrates
   ids: MetaCyc RXN0-2022; BRENDA BS390303
3. acetaldehyde + acetaldehyde = acetoin
   enzyme: no enzyme assigned; pyruvate decarboxylase (EC 4.1.1.1) [Arabidopsis thaliana PDC1, PDC2, PDC3, PDC4]
   note: natural substrates
   ids: MetaCyc RXN3O-470; BRENDA BS367882
Gene names in square brackets are Swiss-Prot proteins with that EC number.

Pathway: pyruvate fermentation to acetoin III (MetaCyc pathway; reactions matched in BKMS-react)